Pathway figure: Comparing the core structures of 1 and 4, biosynthesis of the naphthacenecarboxamide carbon frameworks of 1 is predicted to parallel that of the oxytetracycline (oxy) biosynthetic pathway,  and may share a number of common intermediates
Paper: Biochemical Analysis of the Biosynthetic Pathway of an Anticancer Tetracycline SF2575. Lauren B. Pickens, et al. J Am Chem Soc. ;131(48):17677-17689. PMC2800175, S2
Possible Mus musculus genes, matched automatically to the figure's text: oh, Ndp, Sst1

Caption: Comparing the core structures of 1 and 4, biosynthesis of the naphthacenecarboxamide carbon frameworks of 1 is predicted to parallel that of the oxytetracycline (oxy) biosynthetic pathway, and may share a number of common intermediates. As shown in , the putative aglycon is likely to be 8, which exhibits the typical features of a tetracycline except replacement of 4-(R)-dimethylamine with 4-(S)-hydroxyl, inversion of stereochemistry at C-6 and O-methylations at C-6 and C-12a. Downstream tailoring of 1 is therefore likely to occur following assembly of 8. In order to decipher the timing of the three unique post-PKS tailoring reactions leading to the biosynthesis of 1: glycosylation with d-olivose 14, O-4′ acylation of angelic acid and C-4 acylation of salicylic acid 19, crude extract of S. sp. SF2575 culture was prepared and analyzed on HPLC and LCMS to try to identify any potential stable intermediates that may be present. S. sp. SF2575 culture was grown on solid Bennette's media for 10 days at 30°C. A sample was extracted each day starting with day 4 to analyze the metabolic profile. Using selected ion monitoring, two potential intermediates identified were 6 ([M+H]+ at m/z 576, RT = 18.3 min) and 7 ([M+H]+ at m/z 696, RT = 26.8 min), in addition to the parent compound 1 ([M+H]+ at m/z 778, RT = 34.2 min) (). The UV spectrum of each compound was similar to that of 1 with a characteristic tetracycline λmax at 358 nm, and a λmax at 302 nm for 1 and 7 characteristic of the salicylate. The UV spectrum of 6 lacks this contribution at 302 nm resulting in a smooth peak at 358 nm, and is indicative of the loss of salicylate compared to 7 as suggested by the molecular weight difference. To confirm the identity of these compounds as shown in , authentic standards were prepared from base hydrolysis of purified 1 as described by Hatsu et. al. Treatment of 1 with 0.5 M NaOH led to the hydrolysis of the angelate and afforded 7, while complete conversion to 6 was obtained by treating 1 with 1.0 M NaOH for 15 hours. Following purification of 6 and 7 from the base hydrolysis reactions, proton NMR and HRMS were used to confirm the structures by comparison to published data (). These prepared samples were then used as standards to verify the identities of 6 and 7 in the fermentation extract of S. sp. SF2575 by HPLC retention time, mass fragmentation pattern and UV spectra.
